yeast-GEM: Transport [c, lp]
Organism: Saccharomyces cerevisiae S288C
34 reactions.

reaction | equation | compartment | EC | gene rule | PMID
ergosterol transport | ergosterol [cytoplasm] <=> ergosterol [lipid particle] | several | - | - | -
H+ diffusion | H+ [cytoplasm] <=> H+ [lipid particle] | several | - | - | -
coenzyme A: cytoplasm to LP | coenzyme A [cytoplasm] <=> coenzyme A [lipid particle] | several | - | - | 22672422
hexadecanoate (n-C16:0) transport, cytoplasm-lipid particle | palmitate [cytoplasm] <=> palmitate [lipid particle] | several | - | - | -
hexadecenoate (n-C16:1) transport, cytoplasm-lipid particle | palmitoleate [cytoplasm] <=> palmitoleate [lipid particle] | several | - | - | -
octadecanoate (n-C18:0) transport, cytoplasm-lipid particle | stearate [cytoplasm] <=> stearate [lipid particle] | several | - | - | -
octadecenoate (n-C18:1) transport, cytoplasm-lipid particle | oleate [cytoplasm] <=> oleate [lipid particle] | several | - | - | -
lauroyl-CoA transport, cytoplasm-lipid particle | lauroyl-CoA [cytoplasm] <=> lauroyl-CoA [lipid particle] | several | - | - | -
myristoyl-CoA transport, cytoplasm-lipid particle | myristoyl-CoA [cytoplasm] <=> myristoyl-CoA [lipid particle] | several | - | - | -
palmitoyl-CoA transport, cytoplasm-lipid particle | palmitoyl-CoA [cytoplasm] <=> palmitoyl-CoA [lipid particle] | several | - | - | -
palmitoleoyl-CoA transport, cytoplasm-lipid particle | palmitoleoyl-CoA(4-) [cytoplasm] <=> palmitoleoyl-CoA(4-) [lipid particle] | several | - | - | -
stearoyl-CoA transport, cytoplasm-lipid particle | stearoyl-CoA [cytoplasm] <=> stearoyl-CoA [lipid particle] | several | - | - | -
oleoyl-CoA transport, cytoplasm-lipid particle | oleoyl-CoA [cytoplasm] <=> oleoyl-CoA [lipid particle] | several | - | - | -
glycerol 3-phosphate transport, cytoplasm-lipid particle | glycerol 3-phosphate [cytoplasm] <=> glycerol 3-phosphate [lipid particle] | several | - | - | -
dihydroxyacetone phosphate transport, cytoplasm-lipid particle | dihydroxyacetone phosphate [cytoplasm] <=> dihydroxyacetone phosphate [lipid particle] | several | - | - | -
NADPH transport, cytoplasm-lipid particle | NADPH [cytoplasm] <=> NADPH [lipid particle] | several | - | - | -
NADP(+) transport, cytoplasm-lipid particle | NADP(+) [cytoplasm] <=> NADP(+) [lipid particle] | several | - | - | -
ATP transport, cytoplasm-lipid particle | ATP [cytoplasm] <=> ATP [lipid particle] | several | - | - | -
AMP transport, cytoplasm-lipid particle | AMP [cytoplasm] <=> AMP [lipid particle] | several | - | - | -
diphosphate transport, cytoplasm-lipid particle | diphosphate [cytoplasm] <=> diphosphate [lipid particle] | several | - | - | -
diglyceride (1-16:0, 2-16:1) transport, cytoplasm-lipid particle | diglyceride (1-16:0, 2-16:1) [cytoplasm] <=> diglyceride (1-16:0, 2-16:1) [lipid particle] | several | - | - | -
diglyceride (1-16:1, 2-16:1) transport, cytoplasm-lipid particle | diglyceride (1-16:1, 2-16:1) [cytoplasm] <=> diglyceride (1-16:1, 2-16:1) [lipid particle] | several | - | - | -
diglyceride (1-18:0, 2-16:1) transport, cytoplasm-lipid particle | diglyceride (1-18:0, 2-16:1) [cytoplasm] <=> diglyceride (1-18:0, 2-16:1) [lipid particle] | several | - | - | -
diglyceride (1-18:1, 2-16:1) transport, cytoplasm-lipid particle | diglyceride (1-18:1, 2-16:1) [cytoplasm] <=> diglyceride (1-18:1, 2-16:1) [lipid particle] | several | - | - | -
diglyceride (1-16:0, 2-18:1) transport, cytoplasm-lipid particle | diglyceride (1-16:0, 2-18:1) [cytoplasm] <=> diglyceride (1-16:0, 2-18:1) [lipid particle] | several | - | - | -
diglyceride (1-16:1, 2-18:1) transport, cytoplasm-lipid particle | diglyceride (1-16:1, 2-18:1) [cytoplasm] <=> diglyceride (1-16:1, 2-18:1) [lipid particle] | several | - | - | -
diglyceride (1-18:0, 2-18:1) transport, cytoplasm-lipid particle | diglyceride (1-18:0, 2-18:1) [cytoplasm] <=> diglyceride (1-18:0, 2-18:1) [lipid particle] | several | - | - | -
diglyceride (1-18:1, 2-18:1) transport, cytoplasm-lipid particle | diglyceride (1-18:1, 2-18:1) [cytoplasm] <=> diglyceride (1-18:1, 2-18:1) [lipid particle] | several | - | - | -
H2O transport, cytoplasm-lipid particle | H2O [cytoplasm] <=> H2O [lipid particle] | several | - | - | -
glycerol transport, lipid particle-cytoplasm | glycerol [lipid particle] <=> glycerol [cytoplasm] | several | - | - | -
docosanoyl-CoA transport, lipid particle-cytoplasm | docosanoyl-CoA [lipid particle] <=> docosanoyl-CoA [cytoplasm] | several | - | - | -
tetracosanoyl-CoA transport, lipid particle-cytoplasm | tetracosanoyl-CoA [lipid particle] <=> tetracosanoyl-CoA [cytoplasm] | several | - | - | -
hexacosanoyl-CoA transport, lipid particle-cytoplasm | hexacosanoyl-CoA [lipid particle] <=> hexacosanoyl-CoA [cytoplasm] | several | - | - | -
farnesyl diphosphate transport | farnesyl diphosphate [cytoplasm] <=> farnesyl diphosphate [lipid particle] | several | - | - | -